Organism: Bos taurus
Type: enzyme
EC: 3.1.1.47, 2.3.1.149
General function: Involved in 1-alkyl-2-acetylglycerophosphocholine ester
Specific function: Has a marked selectivity for phospholipids with short acyl chains at the sn-2 position. May share a common physiologic function with the plasma-type enzyme.

Associated metabolites:
Acetic acid

Protein: Platelet-activating factor acetylhydrolase 2, cytoplasmic (gene PAFAH2, UniProt P79106, BMDBP00943)